LSm2-8 complex

Organism: Homo sapiens

Subunits
U6 snRNA-associated Sm-like protein LSm2 (LSM2, UniProt Q9Y333). Binds specifically to the 3'-terminal U-tract of U6 snRNA. May be involved in pre-mRNA splicing.
U6 snRNA-associated Sm-like protein LSm3 (LSM3, UniProt P62310). Binds specifically to the 3'-terminal U-tract of U6 snRNA.
U6 snRNA-associated Sm-like protein LSm4 (LSM4, UniProt Q9Y4Z0). Binds specifically to the 3'-terminal U-tract of U6 snRNA.
U6 snRNA-associated Sm-like protein LSm5 (LSM5, UniProt Q9Y4Y9). Plays a role in U6 snRNP assembly and function. Binds to the 3' end of U6 snRNA, thereby facilitating formation of the spliceosomal U4/U6 duplex formation in vitro.
U6 snRNA-associated Sm-like protein LSm6 (LSM6, UniProt P62312). Component of LSm protein complexes, which are involved in RNA processing and may function in a chaperone-like manner, facilitating the efficient association of RNA processing factors with their substrates. Component of the cytoplasmic LSM1-LSM7 complex, which is thought to be involved in mRNA degradation by activating the decapping step in the 5'-to-3' mRNA decay pathway. Component of the nuclear LSM2-LSM8 complex, which is involved in splicing of nuclear mRNAs. LSM2-LSM8 associates with multiple snRNP complexes containing the U6 snRNA (U4/U6 di-snRNP, spliceosomal U4/U6.U5 tri-snRNP, and free U6 snRNP). It binds directly to the 3'-terminal U-tract of U6 snRNA and plays a role in the biogenesis and stability of the U6 snRNP and U4/U6 snRNP complexes. LSM2-LSM8 probably also is involved degradation of nuclear pre-mRNA by targeting them for decapping, and in processing of pre-tRNAs, pre-rRNAs and U3 snoRNA (By similarity).
U6 snRNA-associated Sm-like protein LSm7 (LSM7, UniProt Q9UK45). Binds specifically to the 3'-terminal U-tract of U6 snRNA and is probably a component of the spliceosome.
U6 snRNA-associated Sm-like protein LSm8 (LSM8, UniProt O95777). Binds specifically to the 3'-terminal U-tract of U6 snRNA and is probably a component of the spliceosome.